A human disease entry

Genes:
  PHYH (phytanoyl-CoA 2-hydroxylase)
  PEX7 (peroxisomal biogenesis factor 7)

Pathways:
  Peroxisome (hsa04146)

The disease described above: Refsum disease
KEGG disease H00075
Also called: Heredopathia atactica polyneuritiformis
Category: Inherited metabolic disorder, Peroxisomal disease

Refsum disease (RD) is an autosomal recessive sensory motor neuropathy characterized by retinitis pigmentosa, peripheral neuropathy, anosmia, deafness, cerebellar ataxia and elevated protein concentrations in the cerebrospinal fluid in the absence of an increased number of cells. The age at which symptoms first present in RD can be variable although most cases present in adolescence. Because the patients are unable to metabolize phytanic acid derived from exogenous sources, highly raised plasma phytanic acid (PA) level in tissues and body fluids is the hallmark of RD. Mutant forms of phytanoyl-CoA 2-hydroxylase (PHYH) which plays a key role of phytanic acid alpha-oxidation in peroxisomes have been shown to be responsible for some, but not all, cases of Refsum's disease. Peroxisomal PHYH import occurs via PEX7 which is the peroxisomal matrix protein receptor. Though PEX7 has been identified another responsible gene, there still remain a small number of patients in whom no mutations in either of these two genes can be found.

Classification:
  Human diseases in ICD-11 classification > 05 Endocrine, nutritional or metabolic diseases > Metabolic disorders > Inborn errors of metabolism > 5C57  Peroxisomal diseases

Cross-references:
  ICD-11: 5C57.1
  MeSH: D012035
  OMIM: 266500 614879

References:
  Wierzbicki AS. Peroxisomal disorders affecting phytanic acid alpha-oxidation: a review. Biochem Soc Trans 35:881-6 (2007) doi:10.1042/BST0350881
  Wanders RJ and Komen JC. Peroxisomes, Refsum's disease and the alpha- and omega-oxidation of phytanic acid. Biochem Soc Trans 35:865-9 (2007) doi:10.1042/BST0350865
  Wanders RJ et al. Phytanic acid alpha-oxidation, new insights into an old problem: a review. Biochim Biophys Acta 1631:119-35 (2003) PMID:12633678 [PHYH]
  Jansen GA et al. Molecular basis of Refsum disease: sequence variations in phytanoyl-CoA hydroxylase (PHYH) and the PTS2 receptor (PEX7). Hum Mutat 23:209-18 (2004) PMID:14974078 [PEX7]
